Organism: Homo sapiens
Source: miRTarBase
Content: experimentally tested microRNA to target interactions; genes are those of the organism named

Weak evidence from HITS-CLIP, PMID 19536157 (7):
C1D, CPT1A, F2RL1, LRRC10, SLC35F6, TRAF1, YTHDC1

Weak evidence from HITS-CLIP, PMID 21572407 (1):
IGF2BP1

Weak evidence from HITS-CLIP, PMID 23313552 (29):
- ADIPOQ (adiponectin, C1Q and collagen domain containing)
- ALDH6A1 (aldehyde dehydrogenase 6 family member A1)
- COX6B1 (cytochrome c oxidase subunit 6B1)
- EXOSC2 (exosome component 2)
- GABPB1 (GA binding protein transcription factor subunit beta 1)
- GARIN1A (golgi associated RAB2 interactor 1A)
- KIAA1328 (KIAA1328)
- MANSC1 (MANSC domain containing 1)
- NCMAP (non-compact myelin associated protein)
- NT5C2 (5'-nucleotidase, cytosolic II)
- NUDT7 (nudix hydrolase 7)
- NUP98 (nucleoporin 98 and 96 precursor)
- OTUD7B (OTU deubiquitinase 7B)
- PDE6A (phosphodiesterase 6A)
- PIGP (phosphatidylinositol glycan anchor biosynthesis class P)
- PRKCA (protein kinase C alpha)
- RAB13 (RAB13, member RAS oncogene family)
- RAD51 (RAD51 recombinase)
- SIT1 (signaling threshold regulating transmembrane adaptor 1)
- SLC1A5 (solute carrier family 1 member 5)
- SLC2A1 (solute carrier family 2 member 1)
- SPAST (spastin)
- STX16 (syntaxin 16)
- TACO1 (translational activator of cytochrome c oxidase I)
- UBQLN1 (ubiquilin 1)
- ZBTB8B (zinc finger and BTB domain containing 8B)
- ZNF154 (zinc finger protein 154)
- ZNF17 (zinc finger protein 17)
- ZNF681 (zinc finger protein 681)

Weak evidence from HITS-CLIP, PMID 23706177 (1):
- BLOC1S3 (biogenesis of lysosomal organelles complex 1 subunit 3)

Weak evidence from HITS-CLIP, PMID 23824327 (108):
- AGO3 (argonaute RISC catalytic component 3)
- AKAP5 (A-kinase anchoring protein 5)
- ANAPC16 (anaphase promoting complex subunit 16)
- ARSK (arylsulfatase family member K)
- BAG2 (BAG cochaperone 2)
- CACNG8 (calcium voltage-gated channel auxiliary subunit gamma 8)
- CAPN7 (calpain 7)
- CBS (cystathionine beta-synthase)
- CEP57L1 (centrosomal protein 57 like 1)
- COL8A1 (collagen type VIII alpha 1 chain)
- CPE (carboxypeptidase E)
- CTBS (chitobiase)
- CYP20A1 (cytochrome P450 family 20 subfamily A member 1)
- CYP51A1 (cytochrome P450 family 51 subfamily A member 1)
- DENND6B (DENN domain containing 6B)
- DNAL1 (dynein axonemal light chain 1)
- DTD2 (D-aminoacyl-tRNA deacylase 2)
- EHD2 (EH domain containing 2)
- EMC2 (ER membrane protein complex subunit 2)
- EMC3 (ER membrane protein complex subunit 3)
- EMP2 (epithelial membrane protein 2)
- FBXO36 (F-box protein 36)
- FRRS1 (ferric chelate reductase 1)
- FUS (FUS DNA/RNA binding protein)
- GALNT2 (polypeptide N-acetylgalactosaminyltransferase 2)
- GINM1 (glycosylated integral membrane protein 1)
- GJD3 (gap junction protein delta 3)
- GPC4 (glypican 4)
- GREB1 (growth regulating estrogen receptor binding 1)
- HAUS5 (HAUS augmin like complex subunit 5)
- HECTD3 (HECT domain E3 ubiquitin protein ligase 3)
- HSPA14 (heat shock protein family A (Hsp70) member 14)
- HSPA2 (heat shock protein family A (Hsp70) member 2)
- IFT54 (intraflagellar transport 54)
- IGF1 (insulin like growth factor 1)
- INAVA (innate immunity activator)
- KCNE4 (potassium voltage-gated channel subfamily E regulatory subunit 4)
- KIF1C (kinesin family member 1C)
- KLHL21 (kelch like family member 21)
- KLRD1 (killer cell lectin like receptor D1)
- LIPC (lipase C, hepatic type)
- MED16 (mediator complex subunit 16)
- MED28 (mediator complex subunit 28)
- METTL27 (methyltransferase like 27)
- MLH1 (mutL homolog 1)
- MOB1A (MOB kinase activator 1A)
- NCBP3 (nuclear cap binding subunit 3)
- NCKIPSD (NCK interacting protein with SH3 domain)
- NDUFA7 (NADH:ubiquinone oxidoreductase subunit A7)
- NECAB3 (N-terminal EF-hand calcium binding protein 3)
- NICN1 (nicolin 1, tubulin polyglutamylase complex subunit)
- NMNAT1 (nicotinamide nucleotide adenylyltransferase 1)
- NUDCD2 (NudC domain containing 2)
- OLFML2A (olfactomedin like 2A)
- OLR1 (oxidized low density lipoprotein receptor 1)
- PAFAH1B2 (platelet activating factor acetylhydrolase 1b catalytic subunit 2)
- PCBD2 (pterin-4 alpha-carbinolamine dehydratase 2)
- PDE12 (phosphodiesterase 12)
- PDE6B (phosphodiesterase 6B)
- PDP2 (pyruvate dehydrogenase phosphatase catalytic subunit 2)
- PEX2 (peroxisomal biogenesis factor 2)
- PLEKHH1 (pleckstrin homology, MyTH4 and FERM domain containing H1)
- POPDC2 (popeye domain cAMP effector 2)
- PPTC7 (protein phosphatase targeting COQ7)
- PRECSIT (p53 regulated carcinoma associated Stat3 activating long intergenic non-protein coding transcript)
- PRICKLE1 (prickle planar cell polarity protein 1)
- PTDSS2 (phosphatidylserine synthase 2)
- RAB5B (RAB5B, member RAS oncogene family)
- RAET1E (retinoic acid early transcript 1E)
- RBBP9 (RB binding protein 9, serine hydrolase)
- RBMS2 (RNA binding motif single stranded interacting protein 2)
- RD3 (RD3 regulator of GUCY2D)
- RDH10 (retinol dehydrogenase 10)
- RPL7L1 (ribosomal protein L7 like 1)
- SCUBE3 (signal peptide, CUB domain and EGF like domain containing 3)
- SH3BP2 (SH3 domain binding protein 2)
- SHROOM3 (shroom family member 3)
- SLC38A7 (solute carrier family 38 member 7)
- SNAPC3 (small nuclear RNA activating complex polypeptide 3)
- SORD (sorbitol dehydrogenase)
- SPC24 (SPC24 component of NDC80 kinetochore complex)
- SRP19 (signal recognition particle 19)
- STK4 (serine/threonine kinase 4)
- STRIP2 (striatin interacting protein 2)
- STX4 (syntaxin 4)
- SVIP (small VCP interacting protein)
- SYNJ2 (synaptojanin 2)
- TAF8 (TATA-box binding protein associated factor 8)
- TBL2 (transducin beta like 2)
- TMEM185B (transmembrane protein 185B)
- TMEM192 (transmembrane protein 192)
- TMEM216 (transmembrane protein 216)
- TOX4 (TOX high mobility group box family member 4)
- TRAF3IP2 (TRAF3 interacting protein 2)
- TTC28 (tetratricopeptide repeat domain 28)
- ULK2 (unc-51 like autophagy activating kinase 2)
- VPS8 (VPS8 subunit of CORVET complex)
- WDR55 (WD repeat domain 55)
- ZBTB3 (zinc finger and BTB domain containing 3)
- ZC3HAV1L (ZC3HAV1 like)
- ZFP62 (ZFP62 zinc finger protein)
- ZFYVE9 (zinc finger FYVE-type containing 9)
- ZNF284 (zinc finger protein 284)
- ZNF490 (zinc finger protein 490)
- ZNF556 (zinc finger protein 556)
- ZNF716 (zinc finger protein 716)
- ZNF770 (zinc finger protein 770)
- ZNF85 (zinc finger protein 85)

Weak evidence from HITS-CLIP, PMID 27418678 (2):
- INHBA (inhibin subunit beta A)
- KCNJ5 (potassium inwardly rectifying channel subfamily J member 5)

Weak evidence from HITS-CLIP, PMID 28735896 (2):
- ADCY5 (adenylate cyclase 5)
- ECE1 (endothelin converting enzyme 1)

Weak evidence from PAR-CLIP, PMID 20371350 (2):
- YEATS4 (YEATS domain containing 4)
- ISCA1 (iron-sulfur cluster assembly 1)

Weak evidence from PAR-CLIP, PMID 21572407 (6):
- C18orf32 (chromosome 18 open reading frame 32)
- DEPDC1 (DEP domain containing 1)
- FOSL2 (FOS like 2, AP-1 transcription factor subunit)
- GNL3 (G protein nucleolar 3)
- LRIF1 (ligand dependent nuclear receptor interacting factor 1)
- RNF20 (ring finger protein 20)

Weak evidence from PAR-CLIP, PMID 22012620 (2):
PSAPL1 CCR2

Weak evidence from PAR-CLIP, PMID 23446348 (7):
MON1B, ARK2N, HNRNPF, ISCA2, PPP1R15B, BZW1, AVL9

Weak evidence from PAR-CLIP, PMID 23592263 (7):
- SRGN (serglycin)
- XPNPEP3 (X-prolyl aminopeptidase 3)
- UBE2B (ubiquitin conjugating enzyme E2 B)
- HMGB2 (high mobility group box 2)
- TBXA2R (thromboxane A2 receptor)
- M6PR (mannose-6-phosphate receptor, cation dependent)
- PHAX (phosphorylated adaptor for RNA export)

Weak evidence from PAR-CLIP, PMID 24398324 (1):
SEMA4C

Weak evidence from PAR-CLIP, PMID 26701625 (2):
RPL13A, UNC5B

Weak evidence from PAR-CLIP, PMID 27292025 (1):
ZNF394

microRNA: hsa-miR-6514-3p
